Transcription factor: KMT2C (lysine methyltransferase 2C)
Species: Homo sapiens
Database: CollecTRI
Content: signed transcription factor to target gene interactions collected from curated and text-mined resources

Activated targets (1):
- CD274 (CD274 molecule): SIGNOR; PMID 30385408

Targets with no sign in the literature, counted as activated by default (1):
- HOXC6 (homeobox C6): TRRUST; PMID 21683083
